# (Gal)1 (GlcA)1 (LFuc)1
KEGG glycan G08445

Properties
- Mass: 502.4
- Composition: (Gal)1 (GlcA)1 (LFuc)1

Cross-references
- CCSD
- GlyTouCan: G38193EO
- JCGGDB: JCGG-STR013990
